EC 1.6.99.1: NADPH dehydrogenase (BRENDA) (part 1 of 2)
Synonyms: dehydrogenase, reduced nicotinamide adenine dinucleotide phosphate, diaphorase, dihydronicotinamide adenine dinucleotide phosphate dehydrogenase, EBP, Estrogen-binding protein, NADP-d, NADPH diaphorase, NADPH-d, NADPH-dehydrogenase, NADPH-dependent diaphorase, NADPH-diaphorase, NADPH-methemoglobin reductase, NADPH2-dehydrogenase, nicotinamide adenine dinucleotide phosphate diaphorase, nitric oxide synthase, old yellow enzyme, Old yellow enzyme homolog, OYE, OYE2, OYE3, reduced nicotinamide adenine dinucleotide phosphate dehydrogenase, SYE4, TPNH dehydrogenase, TPNH-diaphorase, triphosphopyridine diaphorase, triphosphopyridine nucleotide diaphorase, YqjM
KEGG pathways: Arachidonic acid metabolism
MetaCyc pathways: detoxification of reactive carbonyls in chloroplasts

Protein:
- Saccharomyces pastorianus, Rattus norvegicus, Xenopus laevis, Sus scrofa, Ceratitis capitata, Saccharomyces cerevisiae, Shewanella oneidensis, Mus musculus, Homo sapiens, Lithobates catesbeianus, Trypanosoma cruzi, Vicia faba, Zymomonas mobilis, Zymomonas mobilis ATCC 29191, Bacillus subtilis, Bacillus subtilis 168 [Saito 1990, Fox 1990, Miura 1987, Honma 1977, Massey 1986, Kemp 1987, Kerschbaum 2000, Nakamura 1997, Schmidt 1993, Peng 1997, Rabinowitz 1995, Fox 1999, Kohli 1998, Fox 1994, Roda 2004, Haarer 2004, Trotter 2006, Nakagawa 2005, Brige 2006, Kim 2005, Garbossa 2005, Dudina 2005, Andronowska 2005, Racekova 2005, Torres 2006]
- further papers [Reekmans 2005, Rigon 2013, Okamoto 2011, Zou 2012, Classen 2013, Lonsdale 2015]
- C57 and nitric oxide synthase-1 knockout mice; Mus musculus [Baum 2002]
- Wistar; Rattus norvegicus, Rattus norvegicus Wistar [Pragasam 2005]
- diaphorase activity of neutrophil NADPH oxidase; Bos taurus [Poinas 2002]
- diaphorase activity of nitric oxide synthase; Gallus gallus, Rattus norvegicus, Manduca sexta [De-Faria 1995, Spessert 1994, Stengl 1996]
- expression in Escherichia coli; Candida macedoniensis [Kataoka 2002]
- induction by trinitrotoluene and oxidative stress; Bacillus subtilis [Fitzpatrick 2003]
- native enzyme and expression of N-terminal glutathione-S-transferase fusion and a C-terminal His-tagged form in Escherichia coli; Bacillus subtilis [Fitzpatrick 2004]
- Q2TJB8; Trypanosoma cruzi [Coyle 2010]

Reaction and mechanism:
- NADPH + H+ + acceptor = NADP+ + reduced acceptor (mechanism); Saccharomyces pastorianus [Honma 1977]
- NADPH + H+ + acceptor = NADP+ + reduced acceptor (reaction mechanism involving a conserved triad of Glu193-His284-Arg249, overview); Trypanosoma cruzi [Okamoto 2011]

Natural substrates and products:
- OYE3 interferes with Bax- and H2O2-induced lipid peroxidation and cell death in Saccharomyces cerevisiae; Saccharomyces cerevisiae [Reekmans 2005]
- analysis of binding mode of beta-lapachone, a trypanocidal agent, and other naphthoquinones by molecular docking and dynamics: their binding to TcOYE is stabilized mainly by interactions with the isoalloxazine ring from FMN and residues from the active-site pocket; Trypanosoma cruzi [Coyle 2010]
- involved in detoxification and oxidative stress response; Bacillus subtilis [Fitzpatrick 2003]
- old yellow enzyme is an NADPH oxidoreductase capable of reducing a variety of compounds, it catalyzes one- or two-electron reduction; Trypanosoma cruzi [Okamoto 2011]
- 2-cyclohexen-1-one + NADPH + H+ -> cyclohexanone + NADP+; Bacillus subtilis, Bacillus subtilis 168 [Lonsdale 2015]
- NADPH + acceptor -> NADP+ + reduced acceptor (intracerebral hemorrhage in the internal capsule may induce NADPH-diaphorase activity); Rattus norvegicus [Peng 1997]
- NADPH + acceptor -> NADP+ + reduced acceptor (physiological role as electron transfer component); Saccharomyces pastorianus [Miura 1987]
- NADPH + acceptor -> NADP+ + reduced acceptor (the enzyme is transiently activated by pheromone); Manduca sexta [Stengl 1996]
- NADPH + H+ + 2-cyclohexen-1-one -> NADP+ + ? (the substrate results in a very rapid and strong reduction of SYE4); Shewanella oneidensis [Brige 2006]
- NADPH + H+ + acceptor -> NADP+ + reduced acceptor; Trypanosoma cruzi [Okamoto 2011]
- NADPH + H+ + acceptor -> NADP+ + reduced acceptor (the one-electron transfer from OYE proceeds more smoothly than the two-electron transfer from OYE. The physiological electron acceptors may be cytochrome b5 or a b5-like protein); Saccharomyces cerevisiae [Nakagawa 2005]
- NADPH + H+ + acrolein -> NADP+ + propionaldehyde (OYE2 protects against acrolin toxicity, the product propionaldehyde is not toxic. OYE2 is required for basal level of tolerance); Saccharomyces cerevisiae [Trotter 2006]
- NADPH + H+ + acrolein -> NADP+ + propionaldehyde (OYE3 protects against acrolin toxicity, the product propionaldehyde is not toxic. OYE3 expression is particularly induced following acrolein stress); Saccharomyces cerevisiae [Trotter 2006]
- NADPH + H+ + acrolein -> NADP+ + propionaldehyde (the substrate results in a very rapid and strong reduction of SYE4); Shewanella oneidensis [Brige 2006]
- NADPH + H+ + NEM -> NADP+ + ? (the substrate results in a very rapid and strong reduction of SYE4); Shewanella oneidensis [Brige 2006]
- NADPH + H+ + nitroglycerin -> NADP+ + ? (the substrate results in a very rapid and strong reduction of SYE4); Shewanella oneidensis [Brige 2006]
- NADPH + H+ + prostaglandin H2 -> NADP+ + prostaglandin F2alpha (via FMN cofactor, stereoselective reaction mechanism); Trypanosoma cruzi [Okamoto 2011]

Substrates and products:
- (1-nitroprop-1-en-2-yl)benzene + NADP+ -> ?; Zymomonas mobilis, Zymomonas mobilis ATCC 29191 [Classen 2013]
- (1-nitroprop-1-en-2-yl)benzene + NADP+ -> [(2S)-1-nitropropan-2-yl]benzene + NADPH + H+; Zymomonas mobilis, Zymomonas mobilis ATCC 29191 [Classen 2013]
- (E)-(2-nitroprop-1-en-1-yl)benzene + NADP+ -> ?; Zymomonas mobilis, Zymomonas mobilis ATCC 29191 [Classen 2013]
- (E)-(2-nitroprop-1-en-1-yl)benzene + NADP+ -> [(3S)-3-nitrobutyl]benzene + NADPH + H+; Zymomonas mobilis, Zymomonas mobilis ATCC 29191 [Classen 2013]
- (E)-ethyl 2-methyl-4-oxopent-2-enoate + NADP+ -> ?; Zymomonas mobilis, Zymomonas mobilis ATCC 29191 [Classen 2013]
- (E)-ethyl 2-methyl-4-oxopent-2-enoate + NADP+ -> ethyl (2R)-2-methyl-4-oxopentanoate + NADPH + H+; Zymomonas mobilis [Classen 2013]
- ketoisophorone + NADPH + H+ -> (6R)-levodione + NADP+ (i.e. 2,6,6-trimethyl-2-cyclohexen-1,4-dione; product: i.e.2,6,6-trimethylcycolhexane-1,4-dione); Candida macedoniensis [Kataoka 2002]
- methyl 2-phenylacrylate + NADP+ -> ?; Zymomonas mobilis [Classen 2013]
- methyl 2-phenylacrylate + NADP+ -> methyl (2R)-2-methyl-3-phenylpropanoate + NADPH + H+; Zymomonas mobilis [Classen 2013]
- NADH + H+ + acceptor -> NAD+ + reduced acceptor (no activity with beta-NADH); Rattus norvegicus [Spessert 1994]
- NADPH + acceptor -> NADP+ + reduced acceptor; Saccharomyces pastorianus, Rattus norvegicus, Manduca sexta, Sus scrofa, Bos taurus [Saito 1990, Fox 1990, Miura 1987, Honma 1977, Nakamura 1997, Schmidt 1993, Stengl 1996, Peng 1997, Rabinowitz 1995, Fox 1999, Poinas 2002, Fox 1994]
- NADPH + acceptor -> NADP+ + reduced acceptor (acceptor: 2-cyclohexenone); Saccharomyces pastorianus [Kohli 1998]
- NADPH + acceptor -> NADP+ + reduced acceptor (acceptor: nitroblue tetrazolium hydrochloride); Rattus norvegicus, Gallus gallus, Xenopus laevis [Kemp 1987, De-Faria 1995, Kerschbaum 2000, Spessert 1994]
- NADPH + acceptor -> NADP+ + reduced acceptor (both alpha-NADPH and beta-NADPH are capable of reducing the enzyme. alpha-NADPH is more effective); Saccharomyces pastorianus [Massey 1986]
- NADPH + acceptor -> NADP+ + reduced acceptor (diaphorase activity of neuron somata shows no activity with alpha-NADPH); Rattus norvegicus [Spessert 1994]
- NADPH + acceptor -> NADP+ + reduced acceptor (nitroblue tetrazolium is reduced to formazan); Xenopus laevis [Kerschbaum 2000]
- NADPH + H+ + 2,4,6-trinitrotoluene -> NADP+ + ?; Bacillus subtilis [Fitzpatrick 2003, Fitzpatrick 2004]
- NADPH + H+ + 4-hydroxybenzaldehyde -> NADP+ + ?; Trypanosoma cruzi [Okamoto 2011]
- NADPH + H+ + cyclohex-2-enone -> NADP+ + ?; Bacillus subtilis [Fitzpatrick 2003, Fitzpatrick 2004]
- NADPH + H+ + N-ethylmaleimide -> NADP+ + ?; Bacillus subtilis [Fitzpatrick 2003, Fitzpatrick 2004]
- NADPH + H+ + nitroglycerin -> NADP+ + ?; Bacillus subtilis [Fitzpatrick 2003, Fitzpatrick 2004]
- NADPH + H+ + oxidized nitroblue tetrazolium hydrochloride <=> NADP+ + reduced nitroblue tetrazolium hydrochloride; Rattus norvegicus [Kemp 1987]
- NADPH + H+ + trans-hex-2-enal -> NADP+ + ?; Bacillus subtilis [Fitzpatrick 2003, Fitzpatrick 2004]

Cofactors:
- FMN; Bacillus subtilis [Lonsdale 2015]
- FMN (binds to the enzyme at the carboxy-terminal end of the barrel in anextended conformation); Saccharomyces pastorianus [Fox 1994]
- FMN (each of the two subunits contains one molecule of FMN); Saccharomyces pastorianus [Fox 1990]
- FMN (prosthetic group); Trypanosoma cruzi [Okamoto 2011]
- FMN (prosthetic group, detailed binding mode, overview. TcOYE displays a canonical (alpha/bet)8-barrel fold with a FMN prosthetic group located at the large active-site cavity); Trypanosoma cruzi [Coyle 2010]
- FMN (studie of the flavin environment); Saccharomyces pastorianus [Fox 1999]
- NADH (no activity with beta-NADH); Rattus norvegicus [Spessert 1994]
- NADP+; Zymomonas mobilis [Classen 2013]
- NADPH; Saccharomyces pastorianus, Rattus norvegicus, Gallus gallus, Xenopus laevis, Manduca sexta, Sus scrofa, Bos taurus, Candida macedoniensis, Bacillus subtilis, Saccharomyces cerevisiae, Shewanella oneidensis [Saito 1990, Fox 1990, Miura 1987, Honma 1977, Massey 1986, Kemp 1987, De-Faria 1995, Kerschbaum 2000, Spessert 1994, Nakamura 1997, Schmidt 1993, Stengl 1996, Peng 1997, Rabinowitz 1995, Fox 1999, Kohli 1998, Poinas 2002, Fox 1994, Kataoka 2002, Fitzpatrick 2003, Fitzpatrick 2004, Trotter 2006, Brige 2006, Racekova 2005, Reekmans 2005]
- NADPH; further papers [Lonsdale 2015]

Metals and ions:
- Ca2+ (2 mM CaCl2, 48% stimulates. The effect is reversed by 1 mM EGTA or EDTA); Gallus gallus [De-Faria 1995]
- Cu2+ (Cu2+ treatment causes an increase in NADPH-diaphorase activity); Vicia faba [Zou 2012]

Inhibitors (-):
- the traditional chinese medicine Nao Yi An, a complex derived from materials of animal and plant origin, can selectively inhibit the induction and thus, potentially play a neuroprotective role; Rattus norvegicus [Peng 1997]
- (9R,13R)-12-oxophytodienoate; Trypanosoma cruzi [Okamoto 2011]
- alpha-NADPH (diaphorase activity of neuron somata); Rattus norvegicus [Spessert 1994]
- EDTA; Gallus gallus [De-Faria 1995]
- EGTA; Gallus gallus [De-Faria 1995]
- L-N5-(1-iminoethyl)Orn (1 mM 63% inhibition); Gallus gallus [De-Faria 1995]
- monomethyl-L-Arg acetate (1 mM, 14% inhibition); Gallus gallus [De-Faria 1995]
- NG-nitro-L-Arg (3 mM, 53% inhibition); Gallus gallus [De-Faria 1995]
- Ngamma-monomethyl-L-Arg (1 mM, 14% inhibition); Gallus gallus [De-Faria 1995]
- Ngamma-nitro-L-arginine; Vicia faba [Zou 2012]

Ki:
- 0.057 mM for (9R,13R)-12-oxophytodienoate (pH 7.0, 25°C); Trypanosoma cruzi [Okamoto 2011]

KM:
- kinetic studies; Saccharomyces pastorianus [Honma 1977]
- 0.001 mM for N-ethylmaleimide (or below, pH 7.5, 25°C); Bacillus subtilis [Fitzpatrick 2003]
- 0.001 mM for N-ethylmaleimide (or below, pH 7.5, 25°C, GST-fusion protein); Bacillus subtilis [Fitzpatrick 2004]
- 0.001 mM for N-ethylmaleimide (or below, pH 7.5, 25°C, native protein); Bacillus subtilis [Fitzpatrick 2004]
- 0.0011 mM for NADPH; Rattus norvegicus [Kemp 1987]
- 0.0016 mM for NEM (pH 7.3); Shewanella oneidensis [Brige 2006]
- 0.0073 mM for oxidized nitroblue tetrazolium hydrochloride; Rattus norvegicus [Kemp 1987]
- 0.0264 mM for nitroglycerin (pH 7.3); Shewanella oneidensis [Brige 2006]
- 0.045 mM for nitroglycerin (pH 7.5, 25°C, GST-fusion protein); Bacillus subtilis [Fitzpatrick 2004]
- 0.0547 mM for 2-cyclohexen-1-one (pH 7.3); Shewanella oneidensis [Brige 2006]
- 0.109 mM for acrolein (pH 7.3); Shewanella oneidensis [Brige 2006]
- 0.109 mM for nitroglycerin (pH 7.5, 25°C); Bacillus subtilis [Fitzpatrick 2003]
- 0.109 mM for nitroglycerin (pH 7.5, 25°C, native protein); Bacillus subtilis [Fitzpatrick 2004]
- 0.123 mM for 2,4,6-trinitrotoluene (pH 7.5, 25°C, GST-fusion protein); Bacillus subtilis [Fitzpatrick 2004]
- 0.186 mM for cyclohex-2-enone (pH 7.5, 25°C, GST-fusion protein); Bacillus subtilis [Fitzpatrick 2004]
- 0.293 mM for cyclohex-2-enone (pH 7.5, 25°C); Bacillus subtilis [Fitzpatrick 2003]
- 0.293 mM for cyclohex-2-enone (pH 7.5, 25°C, native protein); Bacillus subtilis [Fitzpatrick 2004]
- 0.705 mM for 2,4,6-trinitrotoluene (pH 7.5, 25°C); Bacillus subtilis [Fitzpatrick 2003]
- 0.705 mM for 2,4,6-trinitrotoluene (pH 7.5, 25°C, native protein); Bacillus subtilis [Fitzpatrick 2004]
- 1.853 mM for trans-hex-2-enal (pH 7.5, 25°C, GST-fusion protein); Bacillus subtilis [Fitzpatrick 2004]
- 2.602 mM for trans-hex-2-enal (pH 7.5, 25°C); Bacillus subtilis [Fitzpatrick 2003]
- 2.602 mM for trans-hex-2-enal (pH 7.5, 25°C, native protein); Bacillus subtilis [Fitzpatrick 2004]

kcat:
- half-reaction kinetics of tagged and untagged enzyme; Bacillus subtilis [Fitzpatrick 2004]
- 0.03-0.55 s-1 for nitroglycerin (pH 7.3); Shewanella oneidensis [Brige 2006]
- 0.052-2.1 s-1 for NEM (pH 7.3); Shewanella oneidensis [Brige 2006]
- 0.41 s-1 for acrolein (pH 7.3); Shewanella oneidensis [Brige 2006]
- 0.53 s-1 for 2,4,6-trinitrotoluene (pH 7.5, 25°C, GST-fusion protein); Bacillus subtilis [Fitzpatrick 2004]
- 0.75 s-1 for N-ethylmaleimide (pH 7.5, 25°C, GST-fusion protein); Bacillus subtilis [Fitzpatrick 2004]
- 0.82 s-1 for nitroglycerin (pH 7.5, 25°C, GST-fusion protein); Bacillus subtilis [Fitzpatrick 2004]
- 1.17 s-1 for trans-hex-2-enal (pH 7.5, 25°C, GST-fusion protein); Bacillus subtilis [Fitzpatrick 2004]
- 1.2 s-1 for cyclohex-2-enone (pH 7.5, 25°C, GST-fusion protein); Bacillus subtilis [Fitzpatrick 2004]
- 11.66 s-1 for acrolein (pH 7.3); Shewanella oneidensis [Brige 2006]
- 3.19 s-1 for 2,4,6-trinitrotoluene (pH 7.5, 25°C); Bacillus subtilis [Fitzpatrick 2003]
- 3.19 s-1 for 2,4,6-trinitrotoluene (pH 7.5, 25°C, native protein); Bacillus subtilis [Fitzpatrick 2004]
- 3.72 s-1 for nitroglycerin (pH 7.5, 25°C); Bacillus subtilis [Fitzpatrick 2003]
- 3.72 s-1 for nitroglycerin (pH 7.5, 25°C, native protein); Bacillus subtilis [Fitzpatrick 2004]
- 4.38 s-1 for cyclohex-2-enone (pH 7.5, 25°C); Bacillus subtilis [Fitzpatrick 2003]
- 4.38 s-1 for cyclohex-2-enone (pH 7.5, 25°C, native protein); Bacillus subtilis [Fitzpatrick 2004]
- 4.68 s-1 for trans-hex-2-enal (pH 7.5, 25°C); Bacillus subtilis [Fitzpatrick 2003]
- 4.68 s-1 for trans-hex-2-enal (pH 7.5, 25°C, native protein); Bacillus subtilis [Fitzpatrick 2004]
- 4.75 s-1 for 2-cyclohexen-1-one (pH 7.3); Shewanella oneidensis [Brige 2006]
- 6.84 s-1 for nitroglycerin (pH 7.3); Shewanella oneidensis [Brige 2006]
- 8.07 s-1 for N-ethylmaleimide (pH 7.5, 25°C); Bacillus subtilis [Fitzpatrick 2003]
- 8.07 s-1 for N-ethylmaleimide (pH 7.5, 25°C, native protein); Bacillus subtilis [Fitzpatrick 2004]
- 9.54 s-1 for NEM (pH 7.3); Shewanella oneidensis [Brige 2006]

Function:
- NADPH-diaphorase activity and its distribution in plants under Cu toxicity, overview; Vicia faba [Zou 2012]
- structure modelling of the enzyme with bound substrate prostaglandin H2; Trypanosoma cruzi [Okamoto 2011]
- the enzyme shows a classical (alpha/beta)8 fold with the FMN prosthetic group buried at the positively-charged active-site cleft. In solution, TcOYE behaves as a globular monomer, but it exhibits a molecular envelope larger than that observed in the crystal structure, suggesting intrinsic protein flexibility. TcOYE also possesses characteristic extra barrel elements, including (i) the N-terminal beta-hairpin (residues 10-19) that closes the bottom of the barrel, (ii) the capping subdomain (105-164), which participates in the formation of the large active-site pocket, (iii) the alpha-helical motif (196-222) related to substrate recognition, and (iv) the inner allpha-helix (336-341) that contributes to FMN binding; Trypanosoma cruzi [Coyle 2010]
- physiological function (the enzyme is clinically relevant due to its role in the action mechanism of some trypanocidal drugs used in the treatment of Chagas' disease by producing reactive oxygen species); Trypanosoma cruzi [Coyle 2010]

Expression:
- up-regulated (the enzyme is induced under Cu2+-stress); Vicia faba [Zou 2012]

Localisation:
- cytoplasm; Vicia faba [Zou 2012]
- cytosol; Saccharomyces cerevisiae [Nakagawa 2005]
- membrane; Vicia faba [Zou 2012]
- microsome; Vicia faba [Zou 2012]

Source tissue:
- antenna (in a subpopulation of olfactory receptor neurones and in mechano-, thermo- and hygroreceptors on the antenna and in non-neuronal cells); Manduca sexta [Stengl 1996]
- brain; Rattus norvegicus [Kemp 1987]
- brain (fifteen albino Swiss mice between the 22nd and 55th post-natal days are exercised in the following modalities: voluntary (V), acrobatic (A), acrobatic/voluntary (AV) and forced (F) and compared to inactive group (I). The A group presented higher NADPH-d activity in the cerebellar granular layer than all other groups); Mus musculus [Torres 2006]
- central nervous system; Homo sapiens [Garbossa 2005]
- cerebellum; Mus musculus [Torres 2006]
- cerebral cortex; Rattus norvegicus [Peng 1997]
- cerebral cortex (distribution of NADPH-diaphorase activity in different human cortical areas, remarkable laminar and interareal differences across areas); Homo sapiens [Garbossa 2005]
- corpus striatum; Mus musculus [Torres 2006]
- dorsal root ganglion; Lithobates catesbeianus [Rigon 2013]
- embryo (retina); Gallus gallus [De-Faria 1995]
- endometrial spiral artery; Sus scrofa [Andronowska 2005]
- ganglion; Lithobates catesbeianus [Rigon 2013]
- ganglion (ganglion cells of Auerbachs plexus); Sus scrofa [Rabinowitz 1995]
- ganglion (sympathetic autonomic ganglia, no activity in paravertebral superior cervical ganglia or in perikarya of any sympathetic ganglion. The superior mesenteric ganglia of aged and diabetic rats, in which dysplasia is prominent, fail to show involvement of diaphorase containing nerve terminals); Rattus norvegicus [Schmidt 1993]
- hippocampus; Mus musculus [Torres 2006]
- hippocampus (hippocampal neuron, experimental epilepsy induced in rats by infusion of kainic acid into the lateral cerebral ventricles decreases the number of NADPH-diaphorase-positive neurons in the hippocampal formation by 55-79%); Rattus norvegicus [Dudina 2005]
- intestinal mucosa (of piglet, crypt cells, glandular epithelium in the deeper submucosa has a very strong activity, villous epithelial cells show the most intense activity in the mucosa); Sus scrofa [Rabinowitz 1995]
- kidney; Xenopus laevis [Kerschbaum 2000]
- kidney (hyperoxaluric rats show intense staining for NADPH-diaphorase when compared to control and L-Arg cosupplemented hyperoxaluric rats); Rattus norvegicus [Pragasam 2005]
- muscle (myofiber and sarcolemma of sceletal muscle); Mus musculus [Baum 2002]
- nervous system (parallel to the circular and to the longitudinal muscle); Sus scrofa [Rabinowitz 1995]
- neuron (hippocampal neuron, experimental epilepsy induced in rats by infusion of kainic acid into the lateral cerebral ventricles decreases the number of NADPH-diaphorase-positive neurons in the hippocampal formation by 55-79%); Rattus norvegicus [Dudina 2005]
- neuron (medium and small, more common in neurons from ipsilateral ganglia); Lithobates catesbeianus [Rigon 2013]
- neuron (the high-iron diet mice show significantly higher staining intensity of NADPH-diaphorase positive neurons in the paraventricular nucleus and lateral hypothalamic area than the normal- and low-iron diet mice); Mus musculus [Kim 2005]
- neutrophil; Bos taurus [Poinas 2002]
- olfactory bulb (localized in discrete populations of neuronal somata and in olfactory glomeruli. NADPH-diaphorase activity is due to nitric oxide synthase, the glomerular NADPH-diaphorase activity is not due to nitric oxide synthase); Rattus norvegicus [Spessert 1994]
- retina (from embryo); Gallus gallus [De-Faria 1995]
- root; Vicia faba [Zou 2012]
- root tip; Vicia faba [Zou 2012]
- rostral migratory stream (in neonatal animals, small, moderately stained NADPH-d-positive cells are identified in the vertical arm and in the elbowv of the rostral migratory stream. In adult and aging rats a few labeled cells could be also detected in the RMS horizontal arm. The number of NADPH-d-positive cells increases with advancing age); Rattus norvegicus [Racekova 2005]
- satellite glial cell; Lithobates catesbeianus [Rigon 2013]
- spinal cord; Rattus norvegicus [Nakamura 1997]
- tongue; Mus musculus [Baum 2002]
- uterus (cyclic changes dependent on the estrous cycle. Changes observed mostly in the luminal epithelium and some endometrial glands. Localization and correlation between NADPH-diaphorase and nitric oxide synthase isoforms); Sus scrofa [Andronowska 2005]
- vascular bundle; Vicia faba [Zou 2012]

Variants:
- enzyme deletion strain, shows overly elaborate actin cytoskeleton probably reflecting stabilization of actin filaments, and is sensitive to oxidative stress. Phenotype is suppressed by mutation of either conserved cysteine of the pair C285-C374 of actin; Saccharomyces cerevisiae [Haarer 2004]
- Y196F (slowing by nearly 6 orders of magnitude of its oxidative half-reaction with 2-cyclohexenone); Saccharomyces pastorianus [Kohli 1998]

Subunits:
- x * 32600, SDS-PAGE; Zymomonas mobilis [Classen 2013]
- x * 41700, calculated from amino acid sequence; Zymomonas mobilis [Classen 2013]
- x * 44889, calculation from nucleotide sequence; Saccharomyces pastorianus [Saito 1990]
- x * 45890, deduced from gene sequence, x * 42400, SDS-PAGE; Candida macedoniensis [Kataoka 2002]
- dimer (2 * 38300, SDs-PAGE, His-tagged protein, 2 * 62900, SDS-PAGE, GST-tagged protein, in 3:1 dimer/tetramer equilibrium); Bacillus subtilis [Fitzpatrick 2004]
- dimer (2 * 50000); Saccharomyces pastorianus [Fox 1990]
- monomer (TcOYE behaves as a globular monomer in solution); Trypanosoma cruzi [Coyle 2010]
- tetramer (4 * 37400, SDS-PAGE, native protein, 4 * 62900, SDS-PAGE, GST-tagged protein, in 3:1 dimer/tetramer equilibrium); Bacillus subtilis [Fitzpatrick 2004]
- tetramer (4 * 374000, SDS-PAGE, recombinant protein); Bacillus subtilis [Fitzpatrick 2003]

References:
[Saito 1990] Saito, K.; Davio, M.; Lockridge, O.; Massey, V. The cloning of old yellow enzyme (1990), Flavins and Flavoproteins (Proc. Int. Symp. , 10th, Meeting Date 1990, Curti, B. , Ronchi S. , Zanetti, G. , eds. ) de Gruyter, Berlin, New York, , 349-352.
[Fox 1990] Fox, K.M.; Jacques, S.M.; Karplus, P.A. Crystallization and characterization of old yellow enzyme (1990), Flavins and Flavoproteins (Proc. Int. Symp. , 10th, Meeting Date 1990, Curti, B. , Ronchi S. , Zanetti, G. , eds. ) de Gruyter, Berlin, New York, , 353-356.
[Miura 1987] Miura, R.; Yamaichi, K.; Tagawa, K.; Miyake, Y. On the structure of old yellow enzyme studied by specific limited proteolysis (1987), J. Biochem., 102, 1311-1320.
[Honma 1977] Honma, T.; Ogura, Y. Kinetic studies of the old yellow enzyme. I. The reaction mechanism of the enzyme with reduced nicotinamide adenine dinucleotide (1977), Biochim. Biophys. Acta, 484, 9-23.
[Massey 1986] Massey, V.; Schopfer, L.M. Reactivity of old yellow enzyme with alpha-NADPH and other pyridine nucleotide derivatives (1986), J. Biol. Chem., 261, 1215-1222.
[Kemp 1987] Kemp, M.C.; Kuonene, D.R.; Roberts, P.J. Kinetics of rat brain NADPH-diaphorase (1987), Biochem. Soc. Trans., 15, 501.
[De-Faria 1995] De-Faria, M.H.; do-Nascimento, J.L.M.; Paes-de-Carvalho, R. Biochemical characterization of NADPH-diaphorase in the chick embryo retina: Stimulation by calcium ions and inhibition by arginine analogs (1995), Braz. J. Med. Biol. Res., 28, 252-255.
[Kerschbaum 2000] Kerschbaum, H.H.; Huang, S.; Xie, M.; Hermann, A. NADPH-diaphorase activity and nitric oxide synthase activity in the kidney of the clawed frog, Xenopus laevis (2000), Cell Tissue Res., 301, 405-411.
[Spessert 1994] Spessert, R.; Layes, E. Fixation conditions affect the intensity but not the pattern of NADPH-diaphorase staining as a marker for neuronal nitric oxide synthase in rat olfactory bulb (1994), J. Histochem. Cytochem., 42, 1309-1315.
[Nakamura 1997] Nakamura, H. NADPH-diaphorase and cytosolic urea cycle enzymes in the rat spinal cord (1997), J. Comp. Neurol., 385, 616-626.
[Schmidt 1993] Schmidt, R.E.; Dorsey, D.A.; McDaniel, M.L.; Corbett, J.A. Characterization of NADPH diaphorase activity in rat sympathetic autonomic ganglia--effect of diabetes and aging (1993), Brain Res., 617, 343-348.
[Stengl 1996] Stengl, M.; Zintl, R. NADPH diaphorase activity in the antennae of the hawk moth Manduca sexta (1996), J. Exp. Biol., 199, 1063-1072.
[Peng 1997] Peng, Z.C.; Li, X.Q.; Liang, Q.H.; Zhu, C.X.; Luo, T.L.; Yan, X.X.; Hu, S.Y. Induction of NADPH-diaphorase activity in the forebrain in a model of intracerebral hemorrhage and its inhibition by the traditional Chinese medicine complex Nao Yi An (1997), Brain Res. Bull., 42, 119-128.
[Rabinowitz 1995] Rabinowitz, S.S.; Lucas, J.J.; Gootman, P.M. NADPH-diaphorase activity in piglet intestinal mucosa (1995), Cell. Mol. Biol. Res., 41, 73-80.
[Fox 1999] Fox, K.M.; Karplus, P.A. The flavin environment in old yellow enzyme. An evaluation of insights from spectroscopic and artificial flavin studies (1999), J. Biol. Chem., 274, 9357-9362.
[Kohli 1998] Kohli, R.M.; Massey, V. The oxidative half-reaction of old yellow enzyme. The role of tyrosine 196 (1998), J. Biol. Chem., 273, 32763-32770.
[Poinas 2002] Poinas, A.; Gaillard, J.; Vignais, P.; Doussiere, J. Exploration of the diaphorase activity of neutrophil NADPH oxidase. Critical assessment of the interaction of iodonitrotetrazolium with the oxidase redox components (2002), Eur. J. Biochem., 269, 1243-1252.
[Fox 1994] Fox, K.M.; Karplus, P.A. Old yellow enzyme at 2 ANG resolution: Overall structure, ligand binding, and comparison with related flavoproteins (1994), Structure, 2, 1089-1105.
[Baum 2002] Baum, O.; Miethke, A.; Wockel, A.; Willerding, G.; Planitzer, G. The specificity of the histochemical NADPH diaphorase reaction for nitric oxide synthase-1 in skeletal muscles is increased in the presence of urea (2002), Acta Histochem., 104, 3-14.
[Kataoka 2002] Kataoka, M.; Kotaka, A.; Hasegawa, A.; Wada, M.; Yoshizumi, A.; Nakamori, S.; Shimizu, S. Old Yellow Enzyme from Candida macedoniensis catalyzes the stereospecific reduction of the C=C bond of ketoisophorone (2002), Biosci. Biotechnol. Biochem., 66, 2651-2657.
[Roda 2004] Roda, E.; Municchi, E.; Conforti, E.; Pisu, M.B.; Gomulski, L.M.; Malacrida, A.R.; Bernocchi, G. Nitric oxide synthase-dependent NADPH-diaphorase activity in the optic lobes of male and female Ceratitis capitata mutants (2004), Eur. J. Histochem., 48, 141-150.
[Fitzpatrick 2003] Fitzpatrick, T.B.; Amrhein, N.; Macheroux, P. Characterization of YqjM, an Old Yellow Enzyme homolog from Bacillus subtilis involved in the oxidative stress response (2003), J. Biol. Chem., 278, 19891-19897.
[Haarer 2004] Haarer, B.K.; Amberg, D.C. Old yellow enzyme protects the actin cytoskeleton from oxidative stress (2004), Mol. Biol. Cell, 15, 4522-4531.
[Fitzpatrick 2004] Fitzpatrick, T.B.; Auweter, S.; Kitzing, K.; Clausen, T.; Amrhein, N.; Macheroux, P. Structural and functional impairment of an Old Yellow Enzyme homologue upon affinity tag incorporation (2004), Protein Expr. Purif., 36, 280-291.
[Trotter 2006] Trotter, E.W.; Collinson, E.J.; Dawes, I.W.; Grant, C.M. Old yellow enzymes protect against acrolein toxicity in the yeast Saccharomyces cerevisiae (2006), Appl. Environ. Microbiol., 72, 4885-4892.
[Nakagawa 2005] Nakagawa, M.; Yamano, T.; Kuroda, K.; Nonaka, Y.; Tojo, H.; Fujii, S. A cytosolic cytochrome b5-like protein in yeast cell accelerating the electron transfer from NADPH to cytochrome c catalyzed by Old Yellow Enzyme (2005), Biochem. Biophys. Res. Commun., 338, 605-609.
[Brige 2006] Brige, A.; Van den Hemel, D.; Carpentier, W.; De Smet, L.; Van Beeumen, J.J. Comparative characterization and expression analysis of the four Old Yellow Enzyme homologues from Shewanella oneidensis indicate differences in physiological function (2006), Biochem. J., 394, 335-344.
[Kim 2005] Kim, M.J.; Kim, H.K.; Chung, J.H.; Lim, B.O.; Yamada, K.; Lim, Y.; Kang, S.A. Increased expression of hypothalamic NADPH-diaphorase neurons in mice with iron supplement (2005), Biosci. Biotechnol. Biochem., 69, 1978-1981.
[Garbossa 2005] Garbossa, D.; Fontanella, M.; Tomasi, S.; Ducati, A.; Vercelli, A. Differential distribution of NADPH-diaphorase histochemistry in human cerebral cortex (2005), Brain Res., 1034, 1-10.
[Dudina 2005] Dudina, Y.V. Effect of kainate-induced experimental epilepsy on NADPH-diaphorase and calcium-binding proteins in rat hippocampal neurons (2005), Bull. Exp. Biol. Med., 139, 309-312.
[Andronowska 2005] Andronowska, A.; Wasowska, B.; Calka, J.; Doboszynska, T. Localization and correlation between NADPH-diaphorase and nitric oxide synthase isoforms in the porcine uterus during the estrous cycle (2005), Cell Tissue Res., 321, 243-250.
[Racekova 2005] Racekova, E.; Martoncikova, M.; Mitruskova, B.; Cizkova, D.; Orendacova, J. Age-related changes of NADPH-diaphorase positivity in the rat rostral migratory stream (2005), Cell. Mol. Neurobiol., 25, 1093-1105.
[Torres 2006] Torres, J.B.; Assuncao, J.; Farias, J.A.; Kahwage, R.; Lins, N.; Passos, A.; Quintairos, A.; Trevia, N.; Diniz, C.W. NADPH-diaphorase histochemical changes in the hippocampus, cerebellum and striatum are correlated with different modalities of exercise and watermaze performances (2006), Exp. Brain Res., 175, 292-304.
[Reekmans 2005] Reekmans, R.; De Smet, K.; Chen, C.; Van Hummelen, P.; Contreras, R. Old yellow enzyme interferes with Bax-induced NADPH loss and lipid peroxidation in yeast (2005), FEMS Yeast Res., 5, 711-725.
[Pragasam 2005] Pragasam, V.; Sakthivel, R.; Kalaiselvi, P.; Rajesh, N.G.; Varalakshmi, P. Detection of endothelial nitric oxide synthase and NADPH-diaphorase in experimentally induced hyperoxaluric animals (2005), Urol. Res., 33, 301-308.
[Coyle 2010] Coyle, C.M.; Cheng, J.Z.; OConnor, S.E.; Panaccione, D.G. An old yellow enzyme gene controls the branch point between Aspergillus fumigatus and Claviceps purpurea ergot alkaloid pathways (2010), Appl. Environ. Microbiol., 76, 3898-3903.
[Rigon 2013] Rigon, F.; Rossato, D.; Auler, V.B.; Dal Bosco, L.; Faccioni-Heuser, M.C.; Partata, W.A. Effects of sciatic nerve transection on ultrastructure, NADPH-diaphorase reaction and serotonin-, tyrosine hydroxylase-, c-Fos-, glucose transporter 1- and 3-like immunoreactivities in frog dorsal root ganglion (2013), Braz. J. Med. Biol. Res., 46, 513-520.
[Okamoto 2011] Okamoto, N.; Yamaguchi, K.; Mizohata, E.; Tokuoka, K.; Uchiyama, N.; Sugiyama, S.; Matsumura, H.; Inaka, K.; Urade, Y.; Inoue, T. Structural insight into the stereoselective production of PGF2alpha by old yellow enzyme from Trypanosoma cruzi (2011), J. Biochem., 150, 563-568.
[Zou 2012] Zou, T.; Zheng, L.; Yuan, H.; Yuan, Y.; Wang, J. The nitric oxide production and NADPH-diaphorase activity in root tips of Vicia faba L. under copper toxicity (2012), Plant OMICS, 5, 115-121.
[Classen 2013] Classen, T.; Pietruszka, J.; Schuback, S. Revisiting the enantioselective sequence patterns in enoate reductases (2013), ChemCatChem, 5, 711-713.
[Lonsdale 2015] Lonsdale, R.; Reetz, M.T. Reduction of alpha,beta-unsaturated ketones by old yellow enzymes: mechanistic insights from quantum mechanics/molecular mechanics calculations (2015), J. Am. Chem. Soc., 137, 14733-14742.